Cell wall biogenesis in Bacillus anthracis (strain CDC 684 / NRRL 3495)

Class: Cell wall biogenesis

Member: Polyisoprenyl-teichoic acid--peptidoglycan teichoic acid transferase TagU, gene tagU (BAMEG_5552), UniProt C3LEN7, EC 2.7.8.-
  Location: Cell membrane; Single-pass type II membrane protein
  Function: May catalyze the final step in cell wall teichoic acid biosynthesis, the transfer of the anionic cell wall polymers (APs) from their lipid-linked precursor to the cell wall peptidoglycan (PG).
  Evidence for the pathway: by sequence model
